SNAI2: pathway-derived functional interactions
Reactome functional interaction network. Organism: Homo sapiens.

- SNAI2 acts on and is inhibited (-) by [activation, inhibition, same reaction] HDAC1.
- SNAI2 inhibits (-) and is acted on by [activation, inhibition] ATF2, EGR1, KAT2A, MAF1, PPARG, SP1, TADA2B, TAF9, TP53.
- SNAI2 is acted on by [activation] KIT, KITLG.
- SNAI2 is acted on by [expression control] CTCF, HLF.
- SNAI2 is functionally linked, without direction, to [same reaction] CHD3, CHD4, EDN1, EDN3, EDNRB, HDAC2, HDAC3, HDAC5, HDAC7, JUN, MBD3, MECOM, MTA1, MTA2, MTA3, NR2E1, PAX3, RBBP4, RBBP7, SALL4, SOX9, TBX3, ZIC1.